Kinetic measurements of one enzymatic reaction
Spinacia oleracea: phosphoethanolamine N-methyltransferase (EC 2.1.1.103), PEAMT (Q9M571). Source: cDNA cloning of phosphoethanolamine N-methyltransferase from spinach by complementation in Schizosaccharomyces pombe and characterization of the recombinant enzyme (PMID 10799484).
  - forward direction; tissue leaf; recombinant; pH 8.1, 30 °C; Km(S-Adenosyl-L-methionine) 0.000132 M, Km(Ethanolamine phosphate) 9.6e-05 M
  - forward direction; tissue leaf; inhibited by Choline phosphate

Reaction: S-Adenosyl-L-methionine + Ethanolamine phosphate <-> S-Adenosyl-L-homocysteine + N-Methylethanolamine phosphate (SABIO-RK)